MNXR157408: Beta oxidation (odd chain) C(7:0)

Reaction: Heptanoyl-COA + 2 FAD + 2 CoA + 2 NAD(+) + 2 H2O = 2 NADH + 2 acetyl-CoA + 2 FADH2 + propanoyl-CoA
Not balanced or not checked.
Compounds:
- Heptanoyl-COA (MNXM1093205; biggM:hptcoa)
- FAD (MNXM1364149; chebi:57692), C27H33N9O15P2, charge 0, SMILES CC1=CC2=C(C=C1C)N(C[C@H](O)[C@H](O)[C@H](O)COP(=O)(O)OP(=O)(O)OC[C@H]1O[C@@H](N3C=NC4=C3N=CN=C4N)[C@H](O)[C@@H]1O)C1=NC(=O)NC(=O)C1=N2
- CoA (MNXM727276; chebi:57287), C21H32N7O16P3S, charge -4, SMILES CC(C)(COP(=O)([O-])OP(=O)([O-])OC[C@H]1O[C@@H](N2C=NC3=C2N=CN=C3N)[C@H](O)[C@@H]1OP(=O)([O-])[O-])[C@@H](O)C(=O)NCCC(=O)NCCS
- NAD(+) (MNXM8; chebi:57540), C21H26N7O14P2, charge -1, SMILES NC(=O)C1=CC=C[N+]([C@@H]2O[C@H](COP(=O)([O-])OP(=O)([O-])OC[C@H]3O[C@@H](N4C=NC5=C4N=CN=C5N)[C@H](O)[C@@H]3O)[C@@H](O)[C@H]2O)=C1
- H2O (WATER; mnx:WATER), H2O, charge 0, SMILES [H]O[H]
- NADH (MNXM10; chebi:57945), C21H27N7O14P2, charge -2, SMILES NC(=O)C1=CN([C@@H]2O[C@H](COP(=O)([O-])OP(=O)([O-])OC[C@H]3O[C@@H](N4C=NC5=C4N=CN=C5N)[C@H](O)[C@@H]3O)[C@@H](O)[C@H]2O)C=CC1
- acetyl-CoA (MNXM1104266; chebi:57288), C23H34N7O17P3S, charge -4, SMILES CC(=O)SCCNC(=O)CCNC(=O)[C@H](O)C(C)(C)COP(=O)([O-])OP(=O)([O-])OC[C@H]1O[C@@H](N2C=NC3=C2N=CN=C3N)[C@H](O)[C@@H]1OP(=O)([O-])[O-]
- FADH2 (MNXM1105762; chebi:58307), C27H33N9O15P2, charge -2, SMILES CC1=CC2=C(C=C1C)N(C[C@H](O)[C@H](O)[C@H](O)COP(=O)([O-])OP(=O)([O-])OC[C@H]1O[C@@H](N3C=NC4=C3N=CN=C4N)[C@H](O)[C@@H]1O)C1=C(N2)C(=O)NC(=O)N1
- propanoyl-CoA (MNXM1364266; chebi:57392), C24H36N7O17P3S, charge -4, SMILES CCC(=O)SCCNC(=O)CCNC(=O)[C@H](O)C(C)(C)COP(=O)([O-])OP(=O)([O-])OC[C@H]1O[C@@H](N2C=NC3=C2N=CN=C3N)[C@H](O)[C@@H]1OP(=O)([O-])[O-]

The same reaction in each source database:
- BiGG FAOXC70_m (Beta oxidation (odd chain) C(7:0)): 2 Acetyl-CoA + 2 Flavin adenine dinucleotide reduced + 2 H+ + 2 Nicotinamide adenine dinucleotide - reduced + Propanoyl-CoA = 2 Coenzyme A + 2 Flavin adenine dinucleotide oxidized + 2 H2O H2O + 2 Nicotinamide adenine dinucleotide + Heptanoyl-COA
